Protein lipoylation via endogenous pathway in Dictyoglomus turgidum (strain DSM 6724 / Z-1310)

Class: Protein modification

Sub-pathway: protein N(6)-(lipoyl)lysine from octanoyl-[acyl-carrier-protein]
Step 1 of 2: Octanoyltransferase, gene lipB (Dtur_0763), UniProt B8DZW2, EC 2.3.1.181
  octanoyl-[ACP] + L-lysyl-[protein] = N(6)-octanoyl-L-lysyl-[protein] + holo-[ACP] + H(+) [RHEA:17665]
  Location: Cytoplasm
  Function: Catalyzes the transfer of endogenously produced octanoic acid from octanoyl-acyl-carrier-protein onto the lipoyl domains of lipoate-dependent enzymes. Lipoyl-ACP can also act as a substrate although octanoyl-ACP is likely to be the physiological substrate.
  Evidence for the pathway: by sequence model
